ARMC5: innate immunity interactions
Curated in InnateDB. Organism: Homo sapiens.

- ARMC5 interacts with CUL3 (physical association). affinity chromatography technology, PMID 21145461; anti tag coimmunoprecipitation, epithelial cell, embryonic kidney cell line, PMID 21145461